# ADA deficiency
KEGG variant 100v1, Homo sapiens
Type: 
Gene: ADA  adenosine deaminase

[Variations]
* mutations; OmimVar: 608958

[Drugs that target it]
* Elapegademase: D11017<JP/US>
